Glycan: (Gal)2 (GlcA)1 (Xyl)1
KEGG glycan G12394

Properties:
Mass: 650.5
Composition: (Gal)2 (GlcA)1 (Xyl)1

Cross-references:
CCSD
GlyTouCan: G59902TR
JCGGDB: JCGG-STR015993
